# protein tyrosine kinase 2
Class: enzyme
Family: Fak family
Genes: human PTK2; mouse Ptk2; rat Ptk2

Ligands:
1. Approved drug: conteltinib (inhibitor, inhibition; pIC50 7.7; human)
2. CEP-37440 (inhibitor, inhibition; pIC50 8.7; human; PMID 27527804)
3. ENMD-2076 (inhibitor, inhibition; pIC50 7.3; human; PMID 19320489)
4. NVP-TAE 226 (inhibitor, inhibition; pIC50 8.3; human; PMID 17219439, 17431114)
5. PF-562271 (inhibitor, inhibition; pIC50 8.8; human; PMID 18339875)
6. VS-4718 (inhibitor, inhibition; pIC50 8.8; human; PMID 20234191)
7. YHJ1039 (inhibitor, inhibition; pIC50 8.1; human; PMID 34324343)
8. compound 30 [PMID: 23414845] (inhibitor, inhibition; pIC50 6.2; human; PMID 23414845)
9. narmafotinib (inhibitor, inhibition; pKd 9.7; human)